L-isoleucine biosynthesis in Bordetella avium (strain 197N)

Class: Amino-acid biosynthesis

Sub-pathway: L-isoleucine from 2-oxobutanoate
Step 2 of 4: Ketol-acid reductoisomerase (NADP(+)), gene ilvC (BAV2671), UniProt Q2KWH7, EC 1.1.1.86
  (2R)-2,3-dihydroxy-3-methylbutanoate + NADP(+) = (2S)-2-acetolactate + NADPH + H(+) [RHEA:22068]
  (2R,3R)-2,3-dihydroxy-3-methylpentanoate + NADP(+) = (S)-2-ethyl-2-hydroxy-3-oxobutanoate + NADPH + H(+) [RHEA:13493]
  Cofactors: Mg(2+)
  Evidence for the pathway: by sequence model
Step 3 of 4: Dihydroxy-acid dehydratase, gene ilvD (BAV0317), UniProt Q2KZT7, EC 4.2.1.9
  (2R)-2,3-dihydroxy-3-methylbutanoate => 3-methyl-2-oxobutanoate + H2O [RHEA:24809]
  (2R,3R)-2,3-dihydroxy-3-methylpentanoate => (S)-3-methyl-2-oxopentanoate + H2O [RHEA:27694]
  Cofactors: [2Fe-2S] cluster, Mg(2+)
  Function: Functions in the biosynthesis of branched-chain amino acids. Catalyzes the dehydration of (2R,3R)-2,3-dihydroxy-3-methylpentanoate (2,3-dihydroxy-3-methylvalerate) into 2-oxo-3-methylpentanoate (2-oxo-3-methylvalerate) and of (2R)-2,3-dihydroxy-3-methylbutanoate (2,3-dihydroxyisovalerate) into 2-oxo-3-methylbutanoate (2-oxoisovalerate), the penultimate precursor to L-isoleucine and L-valine, respectively.
  Evidence for the pathway: by sequence model
